ASNS: innate immunity interactions
Curated in InnateDB. Organism: Homo sapiens.

- ASNS interacts with ATF3 (physical association; ASNS dna). chromatin immunoprecipitation assay, hepatocyte, hepatoma cell line, PMID 18840095
- ASNS interacts with CEBPB (physical association; ASNS dna). chromatin immunoprecipitation assay, hepatocyte, hepatoma cell line, PMID 18840095
- ASNS interacts with GTF2B (physical association; ASNS dna). chromatin immunoprecipitation assay, hepatocyte, hepatoma cell line, PMID 18840095
- ASNS interacts with GTF2E1 (physical association; ASNS dna). chromatin immunoprecipitation assay, hepatocyte, hepatoma cell line, PMID 18840095
- ASNS interacts with TBP (physical association; ASNS dna). chromatin immunoprecipitation assay, hepatocyte, hepatoma cell line, PMID 18840095
- ASNS interacts with TRIM69 (physical association). two hybrid, PMID 25416956
- ASNS interacts with WDR27 (physical association). two hybrid, PMID 25416956
- ATF4 interacts with ASNS (physical association; ASNS dna). chromatin immunoprecipitation assay, hepatocyte, hepatoma cell line, PMID 18840095